Reaction class: C1b-C1y:*-C8y:C1b+C7a-C5x+C7a; C1b-C5x:*-O5x:C1b+C8y-C1y+C8y; C8x-C8y:*-C1y:C8y+C8y-C8y+C8y
KEGG reaction class RC03042 (atom-type changes at the reaction centre, the different atoms and the matched atoms)

Substrate-product pairs:
  Magnesium protoporphyrin monomethyl ester / Divinylprotochlorophyllide

Reactions:
  Magnesium protoporphyrin monomethyl ester + 3 NADPH + 3 H+ + 3 Oxygen <=> Divinylprotochlorophyllide + 3 NADP+ + 5 H2O (R10068)
  Magnesium protoporphyrin monomethyl ester + 3 S-Adenosyl-L-methionine + H2O <=> Divinylprotochlorophyllide + 3 5'-Deoxyadenosine + 3 H2O (R11494)

Orthologs:
  magnesium-protoporphyrin IX monomethyl ester (oxidative) cyclase [EC:1.14.13.81] (K04035)
